1-(2-chlorobenzyl)-5'-phenyl-3'H-spiro(indoline-3,2'-(1,3,4)thiadiazol)-2-one
Homo sapiens, Comparative Toxicogenomics Database, MeSH C569107

1-(2-chlorobenzyl)-5'-phenyl-3'H-spiro(indoline-3,2'-(1,3,4)thiadiazol)-2-one results in decreased expression of mRNA:
- BUB1, CCNE1, CCNE2, CDC42, CLDN3, CLDN7, DDR1, DDX1, E2F2, EFNB2, EGFR, EPCAM, MAPK13, MMP10, MMP7, MUC1, RAC1, SKP2, TOP2B (PMID 23826121)

1-(2-chlorobenzyl)-5'-phenyl-3'H-spiro(indoline-3,2'-(1,3,4)thiadiazol)-2-one results in increased expression of mRNA:
- NFKBIB, NTF3, RIPK4, TNFRSF9, TNIP1, TNIP2, WDR1 (PMID 23826121)

1-(2-chlorobenzyl)-5'-phenyl-3'H-spiro(indoline-3,2'-(1,3,4)thiadiazol)-2-one results in increased expression of protein:
- NFKBIB, NTF3, TNIP1, TNIP2 (PMID 23826121)
- CCAR1 (PMID 21903591)

1-(2-chlorobenzyl)-5'-phenyl-3'H-spiro(indoline-3,2'-(1,3,4)thiadiazol)-2-one results in decreased expression of protein:
- CCNB1, CDC20, CDH1 (PMID 21903591)
- MYC, RAC1 (PMID 23826121)

1-(2-chlorobenzyl)-5'-phenyl-3'H-spiro(indoline-3,2'-(1,3,4)thiadiazol)-2-one results in increased activity of protein:
- CASP2, CASP3, CASP8, CASP9 (PMID 21903591)

1-(2-chlorobenzyl)-5'-phenyl-3'H-spiro(indoline-3,2'-(1,3,4)thiadiazol)-2-one results in decreased activity of protein:
- MMP1, MMP10, MMP2, MMP9 (PMID 23826121)

1-(2-chlorobenzyl)-5'-phenyl-3'H-spiro(indoline-3,2'-(1,3,4)thiadiazol)-2-one results in increased cleavage of protein:
- CASP8, CASP9, PARP1 (PMID 21903591)

1-(2-chlorobenzyl)-5'-phenyl-3'H-spiro(indoline-3,2'-(1,3,4)thiadiazol)-2-one affects the expression of protein:
- CDKN1A, CDKN1B (PMID 21903591)
- NFKBIA (PMID 23826121)

1-(2-chlorobenzyl)-5'-phenyl-3'H-spiro(indoline-3,2'-(1,3,4)thiadiazol)-2-one analog results in increased expression of protein:
- CCAR1, H2AX (PMID 30769864)

1-(2-chlorobenzyl)-5'-phenyl-3'H-spiro(indoline-3,2'-(1,3,4)thiadiazol)-2-one analog results in increased phosphorylation of protein:
- IKBKG, RELA (PMID 32024692)

1-(2-chlorobenzyl)-5'-phenyl-3'H-spiro(indoline-3,2'-(1,3,4)thiadiazol)-2-one analog results in increased activity of protein:
- CASP3 (PMID 30769864)

1-(2-chlorobenzyl)-5'-phenyl-3'H-spiro(indoline-3,2'-(1,3,4)thiadiazol)-2-one binds to protein:
- CCAR1 (PMID 21903591)

1-(2-chlorobenzyl)-5'-phenyl-3'H-spiro(indoline-3,2'-(1,3,4)thiadiazol)-2-one analog results in increased cleavage of protein:
- PARP1 (PMID 30769864)

Interactions in context:
- 1-(2-chlorobenzyl)-5'-phenyl-3'H-spiro(indoline-3,2'-(1,3,4)thiadiazol)-2-one inhibits the reaction [CCAR1 protein binds to ANAPC2 protein] (PMID 21903591)
- CCAR1 protein affects the reaction [1-(2-chlorobenzyl)-5'-phenyl-3'H-spiro(indoline-3,2'-(1,3,4)thiadiazol)-2-one results in increased activity of CASP2 protein] (PMID 30769864)
- CCAR1 protein affects the reaction [1-(2-chlorobenzyl)-5'-phenyl-3'H-spiro(indoline-3,2'-(1,3,4)thiadiazol)-2-one analog results in increased activity of CASP3 protein] (PMID 30769864)
- CCAR1 protein affects the reaction [1-(2-chlorobenzyl)-5'-phenyl-3'H-spiro(indoline-3,2'-(1,3,4)thiadiazol)-2-one results in increased activity of CASP3 protein] (PMID 21903591, 30769864)
- H2AX protein inhibits the reaction [1-(2-chlorobenzyl)-5'-phenyl-3'H-spiro(indoline-3,2'-(1,3,4)thiadiazol)-2-one analog results in increased activity of CASP3 protein] (PMID 30769864)
- CCAR1 protein affects the reaction [1-(2-chlorobenzyl)-5'-phenyl-3'H-spiro(indoline-3,2'-(1,3,4)thiadiazol)-2-one results in increased activity of CASP8 protein] (PMID 21903591, 30769864)
- CCAR1 protein affects the reaction [1-(2-chlorobenzyl)-5'-phenyl-3'H-spiro(indoline-3,2'-(1,3,4)thiadiazol)-2-one results in increased activity of CASP9 protein] (PMID 21903591, 30769864)
- 1-(2-chlorobenzyl)-5'-phenyl-3'H-spiro(indoline-3,2'-(1,3,4)thiadiazol)-2-one analog promotes the reaction [CCAR1 protein binds to H2AX protein] (PMID 30769864)
- CCAR1 protein affects the reaction [1-(2-chlorobenzyl)-5'-phenyl-3'H-spiro(indoline-3,2'-(1,3,4)thiadiazol)-2-one analog results in increased expression of H2AX protein] (PMID 30769864)
- CCAR1 protein affects the reaction [1-(2-chlorobenzyl)-5'-phenyl-3'H-spiro(indoline-3,2'-(1,3,4)thiadiazol)-2-one analog results in increased phosphorylation of IKBKG protein] (PMID 32024692)
- CCAR1 protein affects the reaction [1-(2-chlorobenzyl)-5'-phenyl-3'H-spiro(indoline-3,2'-(1,3,4)thiadiazol)-2-one analog results in increased phosphorylation of RELA protein] (PMID 32024692)
- acetyl-valyl-isoleucyl-aspartyl-aldehyde inhibits the reaction [1-(2-chlorobenzyl)-5'-phenyl-3'H-spiro(indoline-3,2'-(1,3,4)thiadiazol)-2-one results in decreased expression of CCNB1 protein] (PMID 21903591)
- acetyl-valyl-isoleucyl-aspartyl-aldehyde inhibits the reaction [1-(2-chlorobenzyl)-5'-phenyl-3'H-spiro(indoline-3,2'-(1,3,4)thiadiazol)-2-one results in decreased expression of CDC20 protein] (PMID 21903591)
- NTF3 protein affects the susceptibility to 1-(2-chlorobenzyl)-5'-phenyl-3'H-spiro(indoline-3,2'-(1,3,4)thiadiazol)-2-one (PMID 23826121)

Effects on cell and tissue processes:
- 1-(2-chlorobenzyl)-5'-phenyl-3'H-spiro(indoline-3,2'-(1,3,4)thiadiazol)-2-one results in decreased cell population proliferation, in Brain, Cell Line, Tumor (PMID 23826121)
- 1-(2-chlorobenzyl)-5'-phenyl-3'H-spiro(indoline-3,2'-(1,3,4)thiadiazol)-2-one analog results in decreased cellular metabolic process, in Breast, Cell Line, Tumor (PMID 30769864, 32024692)
- 1-(2-chlorobenzyl)-5'-phenyl-3'H-spiro(indoline-3,2'-(1,3,4)thiadiazol)-2-one analog results in decreased cellular metabolic process, in HeLa Cells (PMID 30769864)
- 1-(2-chlorobenzyl)-5'-phenyl-3'H-spiro(indoline-3,2'-(1,3,4)thiadiazol)-2-one results in decreased cellular metabolic process, in Breast, Cell Line, Tumor (PMID 30769864)
- CCAR1 protein affects the reaction [1-(2-chlorobenzyl)-5'-phenyl-3'H-spiro(indoline-3,2'-(1,3,4)thiadiazol)-2-one analog results in decreased cellular metabolic process], in Breast, Cell Line, Tumor (PMID 30769864, 32024692)
- H2AX protein inhibits the reaction [1-(2-chlorobenzyl)-5'-phenyl-3'H-spiro(indoline-3,2'-(1,3,4)thiadiazol)-2-one analog results in decreased cellular metabolic process], in Breast, Cell Line, Tumor (PMID 30769864)
- IKBKG protein affects the reaction [1-(2-chlorobenzyl)-5'-phenyl-3'H-spiro(indoline-3,2'-(1,3,4)thiadiazol)-2-one analog results in decreased cellular metabolic process], in Breast, Cell Line, Tumor (PMID 32024692)
- 1-(2-chlorobenzyl)-5'-phenyl-3'H-spiro(indoline-3,2'-(1,3,4)thiadiazol)-2-one analog results in increased cellular response to DNA damage stimulus, in Breast, Cell Line, Tumor (PMID 30769864)
- 1-(2-chlorobenzyl)-5'-phenyl-3'H-spiro(indoline-3,2'-(1,3,4)thiadiazol)-2-one analog results in increased cellular response to DNA damage stimulus, in HeLa Cells (PMID 30769864)
